Txnrd2 (MGI:MGI:1347023)
Organism: Mus musculus
Type: Gene Ontology causal activity model

Annotated activities:
- Txnrd2 acts causally upstream of or within hemopoiesis (results in development of liver) [mutant phenotype: PMID 15485910]
- Txnrd2 acts causally upstream of or within heart development (results in development of right ventricle cardiac muscle) [mutant phenotype: PMID 15485910]
- Txnrd2 acts causally upstream of or within heart development (results in development of interventricular septum) [mutant phenotype: PMID 15485910]
- Txnrd2 acts causally upstream of or within heart development (results in development of left ventricle cardiac muscle) [mutant phenotype: PMID 15485910]
- Txnrd2 has protein binding; input Pcbp1 [physical interaction: PMID 11591653]
Other statements:
- Txnrd2 (located in mitochondrion (part of brain)) [direct assay: PMID 18775783]